Simvastatin
Cavia, Comparative Toxicogenomics Database, MeSH D019821

Simvastatin results in increased expression of mRNA:
- HMGCR (PMID 10652993)
